# Thymosin beta-4 Drug Metabolism (SMP0128993)

Organism: Homo sapiens
Category: Metabolic

## Compounds and other labels in the diagram
Amino acids; Protein